Reaction: uroporphyrinogen III (MNXM414) + H2O (WATER) = hydroxymethylbilane (MNXM547)
Mass and charge balanced.
Compounds:
- uroporphyrinogen III (MNXM414; chebi:57308), C40H36N4O16, charge -8, SMILES O=C([O-])CCC1=C2CC3=C(CCC(=O)[O-])C(CC(=O)[O-])=C(CC4=C(CC(=O)[O-])C(CCC(=O)[O-])=C(CC5=C(CC(=O)[O-])C(CCC(=O)[O-])=C(CC(=C1CC(=O)[O-])N2)N5)N4)N3
- H2O (WATER; mnx:WATER), H2O, charge 0, SMILES [H]O[H]
- hydroxymethylbilane (MNXM547; chebi:57845), C40H38N4O17, charge -8, SMILES O=C([O-])CCC1=CNC(CC2=C(CCC(=O)[O-])C(CC(=O)[O-])=C(CC3=C(CCC(=O)[O-])C(CC(=O)[O-])=C(CC4=C(CCC(=O)[O-])C(CC(=O)[O-])=C(CO)N4)N3)N2)=C1CC(=O)[O-]

The same reaction in each source database:
- BiGG: H2O H2O + Uroporphyrinogen III = Hydroxymethylbilane
- KEGG: Hydroxymethylbilane <=> Uroporphyrinogen III + H2O
- MetaCyc: preuroporphyrinogen => uroporphyrinogen-III + H2O
- Rhea: hydroxymethylbilane = uroporphyrinogen III + H2O
- ModelSEED: Hydroxymethylbilane = H2O + UroporphyrinogenIII
- VMH: Hydroxymethylbilane => Water + Uroporphyrinogen III

Names: Uroporphyrinogen-III synthase; Uroporphyrinogen III synthase; hydroxymethylbilane hydro-lyase(cyclizing); Hydroxymethylbilane hydro-lyase(cyclizing); R03165; URO-synthase; hydroxymethylbilane hydro-lyase (cyclizing); hydroxymethylbilane hydro-lyase (cyclizing, uroporphyrinogen-III-forming); porphobilinogenase; uroporphyrinogen III cosynthase; uroporphyrinogen isomerase; uroporphyrinogen-III synthase; uroporphyrinogen-IIIsynthase; UROGENIIISYN-RXN.d; UROGENIIISYN-RXN; reac_1393
EC numbers: 4.2.1.75 (uroporphyrinogen-III synthase)
Source identifiers: BiGG UPP3S, BiGG UPP3S_1, KEGG R03165, MetaCyc UROGENIIISYN-RXN, Rhea 18965, ModelSEED rxn02264, ModelSEED rxn27433, ModelSEED rxn31104, VMH UPP3S
MetaNetX MNXR105139
